A KEGG ortholog group

Diseases
  Narcolepsy (H01293)

Functional classification
  KEGG Orthology (KO) > Brite Hierarchies > Protein families: signaling and cellular processes > Exosome
  Exosome > Exosomal proteins > Exosomal proteins of oligodendrocytes

This ortholog is myelin-oligodendrocyte glycoprotein.
KEGG ortholog K17270
Symbol: MOG

Genes in model organisms
  Homo sapiens (human): MOG
  Mus musculus (house mouse): Mog
  Rattus norvegicus (rat): Mog

References
  Hor H et al. A missense mutation in myelin oligodendrocyte glycoprotein as a cause of familial narcolepsy with cataplexy. Am J Hum Genet 89:474-9 (2011) doi:10.1016/j.ajhg.2011.08.007
  Clements CS et al. The crystal structure of myelin oligodendrocyte glycoprotein, a key autoantigen in multiple sclerosis. Proc Natl Acad Sci U S A 100:11059-64 (2003) doi:10.1073/pnas.1833158100
